MNXR194393: reaction in the MetaNetX namespace

Reaction: AH2 (MNXM1105763) + 5 malonyl-CoA (MNXM1106093) = 5 CO2 (MNXM13) + A (MNXM35) + 6-hydroxymellein (MNXM3879) + 5 CoA (MNXM727276) + H2O (WATER)
Not balanced or not checked.
Compounds:
- AH2 (MNXM1105763; chebi:17499), H4*, charge 0, SMILES [H][*]([H])([H])[H]
- malonyl-CoA (MNXM1106093; chebi:57384), C24H33N7O19P3S, charge -5, SMILES CC(C)(COP(=O)([O-])OP(=O)([O-])OC[C@H]1O[C@@H](N2C=NC3=C2N=CN=C3N)[C@H](O)[C@@H]1OP(=O)([O-])[O-])[C@@H](O)C(=O)NCCC(=O)NCCSC(=O)CC(=O)[O-]
- CO2 (MNXM13; chebi:16526), CO2, charge 0, SMILES O=C=O
- A (MNXM35; chebi:13193), H4*, charge 0, SMILES [H][*]([H])([H])[H]
- 6-hydroxymellein (MNXM3879; chebi:16368), C10H10O4, charge 0, SMILES C[C@@H]1CC2=CC(O)=CC(O)=C2C(=O)O1
- CoA (MNXM727276; chebi:57287), C21H32N7O16P3S, charge -4, SMILES CC(C)(COP(=O)([O-])OP(=O)([O-])OC[C@H]1O[C@@H](N2C=NC3=C2N=CN=C3N)[C@H](O)[C@@H]1OP(=O)([O-])[O-])[C@@H](O)C(=O)NCCC(=O)NCCS
- H2O (WATER; mnx:WATER), H2O, charge 0, SMILES [H]O[H]

The same reaction in each source database:
- Rhea 65248: 5 malonyl-CoA + AH2 + 5 H(+) = 6-hydroxymellein + A + 5 CO2 + 5 CoA + H2O
